LMBR1L
Organism: Homo sapiens
Identifier: Q6UX01
Protein name: Protein LMBR1L

Regulation collected from pathway and interaction resources:
LCN1 (Lipocalin-1) acts on LMBR1L [CellTalkDB, Cellinker, Fantom5, HPRD, ICELLNET, Ramilowski2015, connectomeDB2020, iTALK; PMID 11287427]
SCGB1A1 (Uteroglobin) acts on LMBR1L [CellTalkDB, Cellinker, Fantom5, HPRD, Ramilowski2015, iTALK; PMID 16423471]

Intercellular roles and location: cell surface, intracellular, plasma membrane, receptor, transmembrane